Chorismate biosynthesis in Brucella ovis (strain ATCC 25840 / 63/290 / NCTC 10512)

Class: Metabolic intermediate biosynthesis

Sub-pathway: chorismate from D-erythrose 4-phosphate and phosphoenolpyruvate
Step 2 of 7: 3-dehydroquinate synthase, gene aroB (BOV_1950), UniProt A5VSZ3, EC 4.2.3.4
  7-phospho-2-dehydro-3-deoxy-D-arabino-heptonate = 3-dehydroquinate + phosphate [RHEA:21968]
  Cofactors: Co(2+), Zn(2+), NAD(+)
  Location: Cytoplasm
  Function: Catalyzes the conversion of 3-deoxy-D-arabino-heptulosonate 7-phosphate (DAHP) to dehydroquinate (DHQ).
  Evidence for the pathway: by sequence model
Step 4 of 7: Shikimate dehydrogenase (NADP(+)), gene aroE (BOV_1989), UniProt A5VT27, EC 1.1.1.25
  shikimate + NADP(+) = 3-dehydroshikimate + NADPH + H(+) [RHEA:17737]
  Function: Involved in the biosynthesis of the chorismate, which leads to the biosynthesis of aromatic amino acids. Catalyzes the reversible NADPH linked reduction of 3-dehydroshikimate (DHSA) to yield shikimate (SA).
  Evidence for the pathway: by sequence model
Step 7 of 7: Chorismate synthase, gene aroC (BOV_0435), UniProt A5VP02, EC 4.2.3.5
  5-O-(1-carboxyvinyl)-3-phosphoshikimate = chorismate + phosphate [RHEA:21020]
  Cofactors: FMNH2
  Function: Catalyzes the anti-1,4-elimination of the C-3 phosphate and the C-6 proR hydrogen from 5-enolpyruvylshikimate-3-phosphate (EPSP) to yield chorismate, which is the branch point compound that serves as the starting substrate for the three terminal pathways of aromatic amino acid biosynthesis. This reaction introduces a second double bond into the aromatic ring system.
  Evidence for the pathway: by sequence model
